MNXR180953: degradation of starch300 by phosphorylase, amylase, dextrinase, maltase (chloroplast), 1:5 glc-A:g1p (dark-dep rxn)

Reaction: 50 alpha-D-glucose (MNXM1105027) + 250 alpha-D-glucose 1-phosphate (MNXM1364214) = Starch n=300 repeat units (80 repeat units amylose, 220 repeat units amylopectin, corresponds to maize starch) (MNXM146233) + 250 phosphate (MNXM9) + 49 H2O (WATER)
Not balanced or not checked.
Compounds:
- alpha-D-glucose (MNXM1105027; chebi:17925), C6H12O6, charge 0, SMILES OC[C@H]1O[C@H](O)[C@H](O)[C@@H](O)[C@@H]1O
- alpha-D-glucose 1-phosphate (MNXM1364214; chebi:58601), C6H11O9P, charge -2, SMILES O=P([O-])([O-])O[C@H]1O[C@H](CO)[C@@H](O)[C@H](O)[C@H]1O
- Starch n=300 repeat units (80 repeat units amylose, 220 repeat units amylopectin, corresponds to maize starch) (MNXM146233; biggM:starch300)
- phosphate (MNXM9; chebi:43474), HO4P, charge -2, SMILES [H]OP(=O)([O-])[O-]
- H2O (WATER; mnx:WATER), H2O, charge 0, SMILES [H]O[H]

The same reaction in each source database:
- ModelSEED rxn35507 (degradation of starch300 by phosphorylase, amylase, dextrinase, maltase (chloroplast), 1:5 glc-A:g1p (dark-dep rxn); R_STARCH300DEGR2A; degradation of starch300 by phosphorylase, amylase, dextrinase, maltase, 1:5 glc-A:g1p (dark-dep rxn)): 49 H2O + 250 Phosphate + starch n=300 repeat units (80 repeat units amylose, 220 repeat units amylopectin, corresponds to maize starch) = 250 Glucose-1-phosphate + 50 alpha-D-Glucose
